EC 2.7.1.161, CTP-dependent riboflavin kinase (SABIO-RK enzyme)
Other names: CTP:riboflavin 5′-phosphotransferase; Methanocaldococcus jannaschii Mj0056; Mj0056
Class: Transferases > Transferring phosphorous-containing groups > Phosphotransferases with an alcohol group as acceptor

Reactions measured:
- CTP + Riboflavin <-> CDP + Riboflavin-5-phosphate